Sodium Cyanide
Rattus norvegicus, Comparative Toxicogenomics Database, MeSH D012966

Interactions in context:
- Sodium Cyanide inhibits the reaction [Oxygen deficiency results in increased expression of EPAS1 protein] (PMID 18353899)
- TACR1 protein results in increased susceptibility to Sodium Cyanide (PMID 16982039)
